One subsystem of Casini2022 - Methanothermobacter marburgensis Marburg (BioModels MODEL2211290003), a genome-scale metabolic model of Methanothermobacter marburgensis str. Marburg: 4 reactions.

reaction | equation | compartment | EC | gene rule | PMID
de-phosphorylation and removal CDP of saturated CDP-Archaeol, core archaeol synthesis | Saturated CPD archaeol, 2,3-bis-O-phytanyl-sn-glycerol 1-phosphate, core AR still with phosphorous + H2O <-> saturated dephosphorylated archaeol (sat archaeol, core archaeol), and de-CMPed (just an OH group) + Cytidine diphosphate | cytosol | - | - | -
monoglucosylarchaeol (MGA) synthase | UDPG, UDP-glucose, UDP-D-glucose + saturated dephosphorylated archaeol (sat archaeol, core archaeol), and de-CMPed (just an OH group) <-> UDP, Uridine 5'-diphosphate + monoglucosylarchaeol (MGA), G-AR | cytosol | - | - | -
Diglucosylarchaeol (DGA) synthase | monoglucosylarchaeol (MGA), G-AR + UDPG, UDP-glucose, UDP-D-glucose <-> UDP, Uridine 5'-diphosphate + Diglucosylarchaeol (DGA), 2G-AR | cytosol | - | - | -
Deoxyglucosylarchaeol synthase (invented) | UDP-2-deoxy-D-glucose + saturated dephosphorylated archaeol (sat archaeol, core archaeol), and de-CMPed (just an OH group) + Intracellular proton, H+_c <-> deoxyglycosyl-archaeol, deoxyG-AR + UDP, Uridine 5'-diphosphate | cytosol | - | - | -

Subsystem: Lipid Biosynthesis (Glycolipid)